Enzyme: KMT5A
Organism: Homo sapiens
Modification: methylation
Protein name: N-lysine methyltransferase KMT5A

Substrates and sites (the sources may list a subunit or partner of the modifying enzyme):
- TP53: Lys382 [dbPTM; PMID 17707234, 20870725]